Pathway figure: Drug resistance in Plasmodium
Paper: Drug resistance in Plasmodium. Kasturi Haldar, et al. Nat Rev Microbiol. 2018 Mar;16(3):156-170. PMC6371404, F3

Caption: In eukaryotes, proteostasis pathways function in protein quality control in the endoplasmic reticulum (ER) and the cytoplasm and stimulate protein translation, translocation, vesicular export and additional chaperone functions to restore proper folding and function of proteins. They have been proposed to rescue Plasmodium falciparum cells from artemisinin-induced protein alkylation, aggregation and toxicity (or proteopathy) and death. There are four major pathways that maintain quality control of proteins in the ER and cytoplasm of eukaryotes, as indicated in the figure. In the ER-associated degradation (ERAD) pathway (I), misfolded proteins are unfolded by binding to the ER chaperone immunoglobulin heavy chain-binding protein (BiP), translocated from the ER to the cytoplasm, ubiquitylated and targeted for proteasomal degradation by the ubiquitin-26S proteasome pathway (II). Misfolded proteins in the ER are initially removed by ERAD, but when this pathway gets saturated, BiP continues to bind to misfolded proteins in the ER lumen. BiP is a key component of the reactive oxygen stress complex (ROSC) pathway (III) in the ER lumen, which is regulated by the unfolded protein response (UPR). Under equilibrium conditions, BiP binds to and keeps inactive transmembrane ER stress-response proteins activating cAMP-dependent transcription factor (ATF6), inositol-requiring protein 1 (IRE1) and protein-kinase R (PKR)-like ER kinase (PERK; which targets eukaryotic translation initiation factor 2A, eIF2A, to suppress translation). Because BiP has a high preference for unfolded proteins, accumulation of these proteins in the ER lumen decreases the binding of BiP to transmembrane stress-response proteins, leading to their activation. In clinical isolates of artemisinin-resistant P. falciparum, increased transcript levels of the gene encoding BiP have been detected, possibly indicating a mechanism of artemisinin resistance to remove misfolded, aggregated toxic proteins and to activate putative transmembrane ER stress-response proteins. Because P. falciparum orthologues of PERK and eIF2A exist, activation of PERK might yield a UPR mechanism of translational repression and explain why artemisinin-resistant ring parasites may temporarily slow down. However, P. falciparum does not encode for orthologues of transcription factors of ATF6 and IRE1, which are the main drivers of UPR in eukaryotes. Therefore, these major UPR pathways of transcriptional activation of redox survival (needed for resistance) have yet to be established in P. falciparum. Thus, how the parasite induces the UPR-induced transcriptional increase of ROSC and the compensatory global antioxidant responses needed for resistance is unclear. Cytoplasmic unfolded and misfolded proteins may also be removed by autophagy (IV), including by macroautophagy, which involves phosphatidylinositol-3-phosphate (PtdIns3P)-dependent expansion of the ER. However, macroautophagy has not been established in P. falciparum. Chaperone-mediated autophagy is a second type of autophagy that also assists in the removal of misfolded proteins via interactions with cytoplasmic heat shock protein 70 (HSC70) and HSC90. T-Complex protein 1 (TCP1) ring complex (TRiC) chaperones enable misfolded proteins to become properly folded in the cytoplasm (and hence, TRiC substrates do not undergo chaperone-mediated autophagy). Resistant clinical isolates have been shown to have increased transcript levels of genes encoding TRiC chaperones. Thus, a model has been proposed whereby the transcriptional increase of two major chaperone complexes, the ROSC linked to the UPR and the TRiC, might mitigate toxic protein aggregates in the ER and cytoplasm by accelerating their removal through the proteasome (via the ROSC) or by restoring proper folding (via the TRiC). PfKelch13 mutations C580Y and R539T increase levels of the P. falciparum phosphatidylinositol 3-kinase (PfPI3K) and its lipid product phosphatidylinositol-3-phosphate (PtdIns3P). Thus, stimulation of macroautophagy by elevation of PtdIns3P suggests a second mechanism to remove toxic protein aggregates from the parasite.
